HTH-type transcriptional regulator YjiE (yjiE, b4327, UniProt P39376)

Organism: Escherichia coli K-12 MG1655
General function: transcription, DNA-templated
Specific function: Protects cells from HOCl (hypochlorite) stress but not peroxide or diamide stress. Decreases the intracellular load of reactive oxygen species by up-regulating genes involved in methionine and cysteine biosynthesis and down-regulating Fur-regulated genes involved in iron acquisition. Has also been suggested to down-regulate expression of the flagellar regulon, decreasing motility, but this activity was not confirmed in a second study (PubMed:22223481).

Gene Ontology:
Function: bacterial-type RNA polymerase regulatory region DNA binding; identical protein binding; regulation of transcription, DNA-templated; sequence-specific DNA binding transcription factor activity; transcription regulatory region sequence-specific DNA binding; transcription, DNA-templated